SETD4
Organism: Homo sapiens
Identifier: Q9NVD3
Protein name: SET domain-containing protein 4

Regulation collected from pathway and interaction resources:
- FOXP3 (Forkhead box protein P3) regulates transcription of SETD4 [HTRIdb; PMID 20554955]
- Small molecules without a cited paper, each acts on SETD4: 30323, 31703 [CancerDrugsDB]

Intercellular roles and location: intracellular